Organism: Sinapis alba (White mustard) (Brassica hirta)

Member: Chalcone synthase 1, gene CHS1, UniProt P13416, EC 2.3.1.74
  (E)-4-coumaroyl-CoA + 3 malonyl-CoA + 3 H(+) = 2',4,4',6'-tetrahydroxychalcone + 3 CO2 + 4 CoA [RHEA:11128]
  Function: The primary product of this enzyme is 4,2',4',6'-tetrahydroxychalcone (also termed naringenin-chalcone or chalcone) which can under specific conditions spontaneously isomerize into naringenin.
Member: Chalcone synthase 3, gene CHS3, UniProt P13417, EC 2.3.1.74
  (E)-4-coumaroyl-CoA + 3 malonyl-CoA + 3 H(+) = 2',4,4',6'-tetrahydroxychalcone + 3 CO2 + 4 CoA [RHEA:11128]
  Function: The primary product of this enzyme is 4,2',4',6'-tetrahydroxychalcone (also termed naringenin-chalcone or chalcone) which can under specific conditions spontaneously isomerize into naringenin.

Pathway: flavonoid biosynthesis (secondary metabolite biosynthesis) in Sinapis alba (White mustard) (Brassica hirta).
